A KEGG ortholog group

Functional classification
- KEGG Orthology (KO) > Not Included in Pathway or Brite > Unclassified: metabolism > Cofactor metabolism

This ortholog is magnesium chelatase accessory protein.
KEGG ortholog K06049
Symbol: bchO
